Salb-GEM: Aromatic Compounds Degradation, Nicotinic acid pathway
Organism: Streptomyces albus J1074
1 reaction and 1 gene.
The model file names no subsystems; reactions are grouped by the subsystem or pathway that their identifiers have in BiGG, VMH, KEGG or MetaCyc, so a group may be only a fragment of its pathway.

1. Maleate cis-trans-isomerase (MALEI), EC 5.2.1.1
   Maleic acid <=> Fumarate  (cytoplasm)
   Genes: XNR_1727
   Note: Included by getModelFromHomology